Curated chemical-gene interactions, Comparative Toxicogenomics Database
Organism: Rattus norvegicus

The compound results in decreased expression of mRNA:
- Gal, Hdc (PMID 11956952)

Interactions in context:
- the compound inhibits the reaction [GAST protein modified form results in increased secretion of Histamine] (PMID 2470453)
- 6-(4-(3-(2-methylpyrrolidin-1-yl)propoxy)phenyl)-2H-pyridazin-3-one inhibits the reaction [the compound promotes the reaction [Guanosine Triphosphate binds to HRH3 protein]] (PMID 21634396)
- the compound binds to and results in increased activity of HRH3 protein (PMID 11956952)
- the compound promotes the reaction [Guanosine Triphosphate binds to HRH3 protein] (PMID 21634396)

Effects on cell and tissue processes:
- the compound inhibits the reaction [GAST protein modified form results in increased histamine secretion mediated by immunoglobulin], in Stomach (PMID 2470453)
- the compound results in decreased histamine secretion mediated by immunoglobulin, in Stomach (PMID 2470453)
- [the compound binds to and results in increased activity of HRH3 protein] which results in decreased regulation of blood pressure, in Blood Vessels (PMID 9050021)

Compound: alpha-methylhistamine (MeSH C069357)
